Orthopoxvirus poxin-schlafen
KEGG ortholog K26505
Symbol: OPG188
EC: 3.1.-.-

Functional classification:
  KEGG Orthology (KO) > Brite Hierarchies > Viral protein families > Viral proteins
  Viral proteins > dsDNA viruses > Poxviridae

References:
  Eaglesham JB et al. Viral and metazoan poxins are cGAMP-specific nucleases that restrict cGAS-STING signalling. Nature 566:259-263 (2019) doi:10.1038/s41586-019-0928-6
